A compound

## Properties
  Formula: C20H27N3O5
  Exact mass: 389.1951
  Mol weight: 389.44

## Classification
  Prodrugs [br08324.html]

Name of this compound: Cilazaprilat
KEGG compound C17309
Also called: (1S,9S)-9-((S)-1-Carboxy-3-phenylpropylamino)-10-oxo-4,6,7,8,9,10-hexahydro-1H-pyridazino[1,2-a][1,2]diazepine-1-carboxylic acid

## Cross-references
  CAS: 90139-06-3
  PubChem: 96023685
  ChEBI: 81005
  J-GLOBAL: J396.360H
